Equation: 7,8-dihydroneopterin = 7,8-dihydromonapterin
Left side:
- 7,8-dihydroneopterin: CHEBI:17001; formula C9H13N5O4, charge 0; SMILES Nc1nc2c(c(=O)[nH]1)N=C([C@H](O)[C@H](O)CO)CN2
Right side:
- 7,8-dihydromonapterin: CHEBI:71175; formula C9H13N5O4, charge 0; SMILES Nc1nc2c(c(=O)[nH]1)N=C([C@H](O)[C@@H](O)CO)CN2
Reaction SMILES (left to right): NC1=NC2=C(N=C([C@H](O)[C@H](O)CO)CN2)C(=O)N1>>NC1=NC2=C(/N=C(/[C@H](O)[C@@H](O)CO)CN2)C(=O)N1
Status: approved, chemically balanced.

Enzymes curated in Swiss-Prot (18 proteins, 18 organisms):
- Escherichia coli (strain K12): folB (P0AC16; experimental; PMID:9651328)
- Haemophilus influenzae (strain ATCC 51907 / DSM 11121 / KW20 / Rd): folB (P46362; experimental; PMID:9651328)
- Mycobacterium tuberculosis (strain ATCC 25618 / H37Rv): folB (P9WNC5; experimental; PMID:23150985)
- Escherichia coli O6:H1 (strain CFT073 / ATCC 700928 / UPEC): folB (P0AC17; by similarity)
- Mycobacterium bovis (strain ATCC BAA-935 / AF2122/97): folB (P0A581; by similarity)
- Mycobacterium leprae (strain TN): folB (O69529; by similarity)
- Mycobacterium tuberculosis (strain CDC 1551 / Oshkosh): folB (P9WNC4; by similarity)
- Shigella flexneri: folB (P0AC18; by similarity)
- Staphylococcus aureus: folB (P56740; by similarity)
- Staphylococcus aureus (strain COL): folB (Q5HIG0; by similarity)
- Staphylococcus aureus (strain MRSA252): folB (Q6GJF6; by similarity)
- Staphylococcus aureus (strain MSSA476): folB (Q6GBX3; by similarity)
- Staphylococcus aureus (strain MW2): folB (P64147; by similarity)
- Staphylococcus aureus (strain Mu50 / ATCC 700699): folB (P64145; by similarity)
- Staphylococcus aureus (strain N315): folB (P64146; by similarity)
- Staphylococcus epidermidis (strain ATCC 12228 / FDA PCI 1200): folB (Q8CMT8; by similarity)
- Staphylococcus epidermidis (strain ATCC 35984 / DSM 28319 / BCRC 17069 / CCUG 31568 / BM 3577 / RP62A): folB (Q5HRN9; by similarity)
- Staphylococcus haemolyticus: folB (Q59920; by similarity)

Literature: PMID:9651328, PMID:23150985

Enzyme classification: EC 5.1.99.8, 7,8-dihydroneopterin epimerase
Cross-references: KEGG R11073; EcoCyc RXN-10856; MetaCyc RXN-10856
Rhea entry RHEA:45328.
